EC 1.6.5.10: NADPH dehydrogenase (quinone) (BRENDA) (part 1 of 2)
Synonyms: AKR1C9, ArsH, CBR4, dehydrogenase, reduced nicotinamide adenine dinucleotide phosphate (quinone), MdaB, More, NADPH oxidase, NADPH quinone oxidoreductase, NADPH quinone oxidoreductase 1, NADPH quinone reductase, NADPH-dependent quinone reductase, NADPH-quinone oxidoreductase, NADPH:quinone oxidoreductase 1, NQO1, Zta1p
BRENDA pathways: non-pathway related; oxidative phosphorylation
KEGG pathways: Aminobenzoate degradation; Microbial metabolism in diverse environments
MetaCyc pathways: 4-nitrophenol degradation I; Fe(II) oxidation; NAD(P)/NADPH interconversion; NADH to cytochrome bd oxidase electron transfer I; NADH to cytochrome bd oxidase electron transfer II; NADH to cytochrome bo oxidase electron transfer I; NADH to cytochrome bo oxidase electron transfer II; aerobic respiration I (cytochrome c); aerobic respiration II (cytochrome c) (yeast); aerobic respiration III (alternative oxidase pathway); mitochondrial NADPH production (yeast); nitrate reduction VIIIb (dissimilatory)

Protein:
- Spinacia oleracea, Cucurbita pepo, Zea mays, Homo sapiens, Cavia porcellus, Microcystis aeruginosa, Helicobacter pylori, Bacillus subtilis, Mus musculus, Rattus norvegicus, Escherichia coli, Saccharomyces cerevisiae, Pseudomonas putida, Pseudomonas putida MET94 [Jagendorf 1963, Pupillo 1982, Batot 1995, Diatchuk 1997, Viljoen 1985, Wang 2004, Kitzing 2005, Gharavi 2007, Wagner 2008, Endo 2008, Laurindo 2008, Zai 2009, Hayashi 1996, Crosas 2011, Brissos 2014]
- Wistar rats; Rattus norvegicus [Lambertucci 2008]
- gene arsH; Synechocystis sp. [Hervas 2012]
- hog; Sus scrofa [Koli 1969]
- strain ATCC51449; Helicobacter hepaticus, Helicobacter hepaticus ATCC 51449 [Hong 2008]
- urothelial carcinoma patients; Homo sapiens [Huang 2008]
- Akr1c9 (P23457); Rattus norvegicus [Schlegel 1998]
- PA1225 (Q9I4B3); Pseudomonas aeruginosa [Flores 2018]
- Q8PKE6; Xanthomonas citri, Xanthomonas citri 306 [Barcarolo 2020]
- QOR (Q8NJJ9); Kluyveromyces marxianus [Kim 2003]

Reaction and mechanism:
- NADPH + H+ + a quinone = NADP+ + a quinol (ping pong reaction mechanism); Synechocystis sp. [Hervas 2012]

Natural substrates and products:
- the enzyme plays an important role in managing oxidative stress and contributes to successful colonization of the host; Helicobacter pylori [Wang 2004]
- NADPH + H+ + a quinone -> NADP+ + a quinol (the catalytic cycle of ArsH consists of the acceptance of two electrons from NADPH to reduce the flavin cofactor (reductive half-reaction) and the transfer of these electrons to an acceptor (oxidative half-reaction)); Synechocystis sp. [Hervas 2012]
- NADPH + H+ + cytochrome c -> NADP+ + reduced cytochrome c; Rattus norvegicus [Lambertucci 2008]

Substrates and products:
- NADH, deazariboflavin, and methylviologen can also act as electron donors; Synechocystis sp. [Hervas 2012]
- PA1225 does not react with methyl red and does not possess azoreductase activity and displays a negligible NADPH:O2 oxidase activity; Pseudomonas aeruginosa [Flores 2018]
- enzyme displays bifunctional 3alpha-hydroxysteroid dehydrogenase and NADPH reductase (quinone) activities. Quinone reduction occurs via a mechanism that differs from 3-ketosteroid reduction. In this mechanism, the electron donor NADPH and acceptor o-quinone are bound in close proximity, which permits hydride transfer without formal protonation of the acceptor carbonyl by Tyr 55; Rattus norvegicus [Schlegel 1998]
- the bifunctional enzyme also shows activity with azo dyes and NAD(P)H as cofactor, cf. EC 1.7.1.6; Pseudomonas putida, Pseudomonas putida MET94 [Brissos 2014]
- the enzyme exhibits NADPH-dependent reductase activity for o- and p-quinones, but not for other aldehydes and ketones. In vitro quinone reduction by CBR4 generates superoxide through the redox cycling, and suggest that the enzyme may be involved in the induction of apoptosis by cytotoxic 9,10-phenanthrenequinone; Homo sapiens [Endo 2008]
- (R,S)-camphorquinone + NADPH + H+ -> (R,S)-camphorquinone + NADP+; Rattus norvegicus [Schlegel 1998]
- 1,2-naphthoquinone + NADPH + H+ -> 1,2-naphthoquinol + NADP+; Homo sapiens, Saccharomyces cerevisiae [Endo 2008, Crosas 2011]
- 1,4-benzoquinone + NADPH + H+ -> 1,4-benzoquinol + NADP+; Pseudomonas aeruginosa [Flores 2018]
- 1,4-benzoquinone + NADPH + H+ -> 1,4-benzoquinol + NADP+ (1,4-benzoquinone is oxidized almost stoichiometric amount of NADPH, suggesting that it is reduced to its hydroquinone with a two-electron reduction mechanism); Homo sapiens [Endo 2008]
- 1,4-benzoquinone + NADPH + H+ -> 1,4-benzoquinol + NADP+ (about 81% of the activity with menadione); Escherichia coli [Hayashi 1996]
- 1,4-naphthoquinone + NADPH + H+ -> 1,4-naphthoquinol + NADP+ (1,4-naphthoquinone participates in the redox cycling in their reduction by this enzyme as evidenced by excess NADPH oxidation over quinone reduction. CBR4 may reduce 1,4-naphthoquinone in the two-electron reduction mechanism, but produces reactive superoxide and semiquinones through their redox cycling); Homo sapiens [Endo 2008]
- 1,4-naphthoquinone + NADPH + H+ -> 1,4-naphthoquinol + NADP+ (about 85% of the activity with menadione); Escherichia coli [Hayashi 1996]
- 1,4-naphthoquinone + NADPH + H+ -> 1,4-naphthoquinol + NADP+ (specific for NADPH); Microcystis aeruginosa [Viljoen 1985]
- 1,4-naphthoquinone + NADPH + H+ -> 1,4-naphthoquinol + NADP+ (two-electron transfer mechanism from NADPH to quinone); Helicobacter hepaticus [Hong 2008]
- 2 ferricyanide + NADPH + H+ -> 2 ferrocyanide + NADP+; Xanthomonas citri, Xanthomonas citri 306 [Barcarolo 2020]
- 2 ferricyanide + NADPH -> 2 ferrocyanide + NADP+ + H+; Helicobacter pylori, Helicobacter hepaticus [Wang 2004, Hong 2008]
- 2 ferricyanide + NADPH -> 2 ferrocyanide + NADP+ + H+ (about 90% of the activity with menadione); Escherichia coli [Hayashi 1996]
- 2,3-dimethoxy-5-methyl-1,4-benzoquinone + NADPH + H+ -> 2,3-dimethoxy-5-methyl-1,4-benzoquinol + NADP+; Homo sapiens [Endo 2008]
- 2,6-dimethoxy-1,4-benzoquinone + NADPH + H+ -> 2,6-dimethoxy-1,4-benzoquinol + NADP+; Pseudomonas aeruginosa [Flores 2018]
- 2-methyl-1,4-naphthoquinone + NADPH + H+ -> 2-methyl-1,4-naphthoquinol + NADP+; Homo sapiens [Endo 2008]
- 2-methyl-1,4-naphthoquinone + NADPH + H+ -> 2-methyl-1,4-naphthoquinol + NADP+ (i.e. menadione, specific for NADPH); Microcystis aeruginosa [Viljoen 1985]
- 2-methyl-5-hydroxy-1,4-naphthoquinone + NADPH + H+ -> 2-methyl-5-hydroxy-1,4-naphthoquinol + NADP+; Microcystis aeruginosa [Viljoen 1985]
- 5-hydroxy-1,4-naphthoquinone + NADPH + H+ -> 5-hydroxy-1,4-naphthoquinol + NADP+; Microcystis aeruginosa [Viljoen 1985]
- 5-hydroxy-1,4-naphthoquinone + NADPH + H+ -> 5-hydroxy-1,4-naphthoquinol + NADP+ (5-hydroxy-1,4-naphthoquinone participates in the redox cycling in their reduction by this enzyme as evidenced by excess NADPH oxidation over quinone reduction); Homo sapiens [Endo 2008]
- 5-hydroxy-2-methyl-1,4-naphthoquinone + NADPH + H+ -> 5-hydroxy-2-methyl-1,4-naphthoquinol + NADP+; Homo sapiens [Endo 2008]
- 9,10-phenanthrenequinone + NADPH + H+ -> 9,10-phenanthrenequinol + NADP+; Rattus norvegicus, Saccharomyces cerevisiae [Schlegel 1998, Crosas 2011]
- 9,10-phenanthrenequinone + NADPH + H+ -> 9,10-phenanthrenequinol + NADP+ (9,10-phenanthrenequinone participates in the redox cycling in their reduction by this enzyme as evidenced by excess NADPH oxidation over quinone reduction. CBR4 may reduce 9,10-phenanthrenequinone in the two-electron reduction mechanism, but produces reactive superoxide and semiquinones through their redox cycling); Homo sapiens [Endo 2008]
- acenaphthenequinone + NADPH + H+ -> acenaphthenequinol + NADP+; Rattus norvegicus [Schlegel 1998]
- benzoquinone + NADPH + H+ -> benzoquinol + NADP+; Xanthomonas citri, Xanthomonas citri 306 [Barcarolo 2020]
- benzoquinone + NADPH -> benzohydroquinone + NADP+ (specific for NADPH); Microcystis aeruginosa [Viljoen 1985]
- dichlorophenolindophenol + NADPH + H+ -> ? + NADP+ (about 15% of the activity with menadione); Escherichia coli [Hayashi 1996]
- menadione + NADPH + H+ -> ? + NADP+ (two-electron transfer mechanism from NADPH to quinone); Helicobacter hepaticus [Hong 2008]
- menadione + NADPH + H+ -> menadiol + NADP+; Rattus norvegicus, Homo sapiens [Wagner 2008, Endo 2008]
- menadione + NADPH + H+ -> menadiol + NADP+ (reduction follows a two-electron-pathway); Escherichia coli [Hayashi 1996]
- methyl p-benzoquinone + NADPH + H+ -> methyl p-benzoquinol + NADP+; Xanthomonas citri, Xanthomonas citri 306 [Barcarolo 2020]
- NADH + Fe(CN)63- -> NAD+ + Fe(CN)63- (with NADH the actuvity is less than 10% of the activity with NADPH); Helicobacter pylori [Wang 2004]
- NADH + H+ + 1,4-naphthoquinone -> NAD+ + 1,4-naphthoquinol (with NADH the activity is about 15% of the activity with NADPH); Helicobacter pylori [Wang 2004]
- NADH + H+ + acceptor -> NAD+ + reduced acceptor (no activity); Spinacia oleracea [Jagendorf 1963]
- NADH + H+ + coenzyme Q0 -> NAD+ + reduced coenzyme Q0 (with NADH the activity is less than 10% of the activity with NADPH); Helicobacter pylori [Wang 2004]
- NADH + H+ + coenzyme Q1 -> NAD+ + reduced coenzyme Q1 (with NADH the activity is less than 10% of the activity with NADPH); Helicobacter pylori [Wang 2004]
- NADH + H+ + dichlorophenolindophenol -> NAD+ + reduced dichlorophenolindophenol (with NADH the actuvity is about 15% of the activity with NADPH); Helicobacter pylori [Wang 2004]
- NADH + menadione -> NAD+ + ? (with NADH the activity is less than 10% of the activity with NADPH); Helicobacter pylori [Wang 2004]
- NADPH + acceptor -> NADP+ + reduced acceptor (2,3',6-trichlorophenolindophenol is reduced to leuco-2,3',6-trichlorophenolindophenol); Spinacia oleracea [Jagendorf 1963]
- NADPH + acceptor -> NADP+ + reduced acceptor (acceptor: FMN); Spinacia oleracea [Jagendorf 1963]
- NADPH + acceptor -> NADP+ + reduced acceptor (acceptor: benzoquinone); Spinacia oleracea [Jagendorf 1963]
- NADPH + acceptor -> NADP+ + reduced acceptor (acceptor: ferric chloride); Spinacia oleracea [Jagendorf 1963]
- NADPH + acceptor -> NADP+ + reduced acceptor (acceptor: ferricyanide); Spinacia oleracea [Jagendorf 1963]
- NADPH + acceptor -> NADP+ + reduced acceptor (acceptor: menadione); Spinacia oleracea [Jagendorf 1963]
- NADPH + acceptor -> NADP+ + reduced acceptor (acceptor: methylene blue); Spinacia oleracea [Jagendorf 1963]
- NADPH + acceptor -> NADP+ + reduced acceptor (aceptor: 1,10-phenanthroline); Spinacia oleracea [Jagendorf 1963]
- NADPH + H+ + 1,2-naphthoquinone-4-sulfonate -> NADP+ + ? (i.e. Lawsone); Pseudomonas putida, Pseudomonas putida MET94 [Brissos 2014]
- NADPH + H+ + 1,4-benzoquinone -> NADP+ + 1,4-benzohydroquinol (no activity with NADH); Kluyveromyces marxianus [Kim 2003]
- NADPH + H+ + 1,4-benzoquinone -> NADP+ + ?; Pseudomonas putida, Pseudomonas putida MET94 [Brissos 2014]
- NADPH + H+ + 1,4-naphthoquinone -> NADP+ + 1,4-naphthohydroquinone; Sus scrofa [Koli 1969]
- NADPH + H+ + 1,4-naphthoquinone -> NADP+ + 1,4-naphthoquinol; Helicobacter pylori [Wang 2004]
- NADPH + H+ + 2,3-dichloro-5,6-dicyano-1,4-benzoquinone -> NADP+ + 2,3-dichloro-5,6-dicyano-1,4-benzoquinol; Kluyveromyces marxianus [Kim 2003]
- NADPH + H+ + 2,5-dimethyl-4-benzoquinone -> NADP+ + 2,5-dimethyl-4-benzoquinonl; Synechocystis sp. [Hervas 2012]
- NADPH + H+ + 2-hydroxy-1,4-naphthoquinone -> NADP+ + 2-hydroxy-1,4-naphthoquinol; Synechocystis sp. [Hervas 2012]
- NADPH + H+ + 2-hydroxy-1,4-naphthoquinone -> NADP+ + ?; Pseudomonas putida, Pseudomonas putida MET94 [Brissos 2014]
- NADPH + H+ + a quinone -> NADP+ + a quinol; Pseudomonas putida, Pseudomonas putida MET94 [Brissos 2014]
- NADPH + H+ + anthraquinone-2-sulfonate -> NADP+ + ?; Synechocystis sp. [Hervas 2012]
- NADPH + H+ + anthraquinone-2-sulfonic acid -> NADP+ + ?; Pseudomonas putida [Brissos 2014]
- NADPH + H+ + catechol -> NADP+ + ? (i.e. 1,2-dihydroxybenzene); Pseudomonas putida [Brissos 2014]
- NADPH + H+ + coenzyme Q0 -> NADP+ + reduced coenzyme Q0; Helicobacter pylori [Wang 2004]
- NADPH + H+ + coenzyme Q1 -> NADP+ + reduced coenzyme Q1; Helicobacter pylori [Wang 2004]
- NADPH + H+ + coenzyme Q10 -> NADP+ + reduced coenzyme Q10; Synechocystis sp. [Hervas 2012]
- NADPH + H+ + dibromothymoquinone -> NADP+ + dibromothymoquinol; Synechocystis sp. [Hervas 2012]
- NADPH + H+ + dichlorophenolindophenol -> NADP+ + reduced dichlorophenolindophenol; Synechocystis sp. [Hervas 2012]
- NADPH + H+ + duroquinone -> NADP+ + duroquinol; Cucurbita pepo, Bacillus subtilis, Synechocystis sp. [Pupillo 1982, Kitzing 2005, Hervas 2012]
- NADPH + H+ + menadione -> NADP+ + ?; Helicobacter pylori [Wang 2004]
- NADPH + H+ + menadione -> NADP+ + menadiol; Sus scrofa, Synechocystis sp. [Koli 1969, Hervas 2012]
- NADPH + H+ + menadione -> NADP+ + reduced menadiol; Bacillus subtilis [Kitzing 2005]
- NADPH + H+ + methyl-p-benzoquinone -> NADP+ + methyl-p-benzohydroquinone; Sus scrofa [Koli 1969]
- NADPH + H+ + oxidized 2,6-dichlorophenolindophenol -> NADP+ + reduced 2,6-dichlorophenolindophenol; Helicobacter pylori [Wang 2004]
- NADPH + H+ + p-benzoquinone -> NADP+ + p-benzohydroquinone; Sus scrofa [Koli 1969]
- NADPH + H+ + phenyl-1,4-benzoquinone -> NADP+ + phenyl-1,4-benzoquinol; Kluyveromyces marxianus [Kim 2003]
- NADPH + H+ + quinone -> NADP+ + ? (TNF alpha and LPS induce Nqo1 mRNA expression); Mus musculus [Gharavi 2007]
- NADPH + H+ + quinone -> NADP+ + quinol; Kluyveromyces marxianus [Kim 2003]
- NADPH + H+ + ubiquinone-1 -> NADP+ + ubihydroquinone-1; Cucurbita pepo [Pupillo 1982]
- oxidized 2,6-dichlorophenolindophenol + NADPH + H+ -> reduced 2,6-dichlorophenolindophenol + NAD(P)+ (very low activity with NADH); Microcystis aeruginosa [Viljoen 1985]
- oxidized dichlorophenolindophenol + NADPH + H+ -> reduced dicholorophenolindophenol + NADP+; Helicobacter hepaticus [Hong 2008]
- phenyl 1,4-benzoquinone + NADPH + H+ -> phenyl 1,4-benzoquinol + NADP+; Xanthomonas citri, Xanthomonas citri 306 [Barcarolo 2020]
- trace activity with substrates acrolein, cinnamaldehyde, 3-buten-2-one, 3-penten-2-one, 3-nonen-2-one; products: (not stated); Saccharomyces cerevisiae [Crosas 2011]
- ubiquinone-0 + NADPH + H+ -> ubiquinol-0 + NADP+ (two-electron transfer mechanism from NADPH to quinone); Helicobacter hepaticus [Hong 2008]
- ubiquinone-1 + NADPH + H+ -> ubiquinol-1 + NADP+ (two-electron transfer mechanism from NADPH to quinone); Helicobacter hepaticus [Hong 2008]

Cofactors:
- no cofactor: NADH, FMN; Escherichia coli [Hayashi 1996]
- cytochrome b558 (gp91phox and p22phox are integral membrane proteins that form a heterodimeric flavocytochrome b558, the catalytic core of the enzyme); Rattus norvegicus [Lambertucci 2008]
- cytochrome c; Rattus norvegicus [Lambertucci 2008]
- FAD; Xanthomonas citri [Barcarolo 2020]
- FAD (activity depends on added FAD); Sus scrofa [Koli 1969]
- FAD (enzyme displays flavin absorption spectrum with peaks at 376 and 456 nm and a shoulder at around 484 nm. Protein caontains FAD); Escherichia coli [Hayashi 1996]
- FAD (enzyme utilizes FAD to transfer a hydride ion from NADPH to quinones); Pseudomonas aeruginosa [Flores 2018]
- FAD (one FAD per enzyme molecule of 35000 Da); Spinacia oleracea [Jagendorf 1963]
- flavin (flavoprotein, adsorption spectrum with a major peak at 456 nm); Helicobacter hepaticus [Hong 2008]
- flavin (the enzyme is a flavoprotein); Homo sapiens [Laurindo 2008]
- FMN; Synechocystis sp. [Hervas 2012]
- FMN (bound non-covalently at the COOH termini of the beta-sheet); Bacillus subtilis [Kitzing 2005]
- NADH (NADH shows a significantly lower reaction than NADPH); Xanthomonas citri [Barcarolo 2020]
- NADH (activity is 15% or less of the activity with NADPH); Helicobacter pylori [Wang 2004]
- NADH (efficiency with NADH is 40fold lower than with NADPH); Pseudomonas aeruginosa [Flores 2018]
- NADPH; Spinacia oleracea, Helicobacter pylori, Bacillus subtilis, Rattus norvegicus, Homo sapiens, Xanthomonas citri [Jagendorf 1963, Wang 2004, Kitzing 2005, Wagner 2008, Endo 2008, Schlegel 1998, Barcarolo 2020]
- NADPH (NADH could also be used as an electron donor to MdaB but with much lower efficiency, about 3% of those with NADPH); Helicobacter hepaticus [Hong 2008]
- NADPH (efficiency with NADH is 40fold lower than with NADPH); Pseudomonas aeruginosa [Flores 2018]
- NADPH (no activity with NADH); Kluyveromyces marxianus [Kim 2003]
- NADPH (specific); Escherichia coli [Hayashi 1996]
- NADPH (very low activity with NADH); Microcystis aeruginosa [Viljoen 1985]

Activators (+):
- palmitic acid and antimycin A induce the enzyme and superoxide production; Rattus norvegicus [Lambertucci 2008]
- 2-methylene-4-butyrolactone (25fold induction); Escherichia coli [Hayashi 1996]
- beta-naphthoflavone; Mus musculus [Gharavi 2007]
- lithiumdodecylsulfate; Homo sapiens [Diatchuk 1997]

Inhibitors (-):
- insensitive to 4-chloromercuribenzoate at 100 microM, heavy metals such as Cu2+, Co2+, Cd2+ and Mn2+ at 10 microM each, and chelating agents such as EDTA, o-phenanthroline and diethyldithiocarbamate at 100 microM each; Escherichia coli [Hayashi 1996]
- not inhibited by 2,4-dinitrophenol; Sus scrofa [Koli 1969]
- the enzyme is insensitive to dicuomarol and quercetin, potent inhibitors of cytosolic quinone reductases; Homo sapiens [Endo 2008]
- (N-methyl-4'-pyridyl) porphyrin (iron tetrakis, FeTMPyP, no inhibitory activity); Mus musculus [Gharavi 2007]
- 1,10-phenanthroline (1 mM, 72% inhibition); Microcystis aeruginosa [Viljoen 1985]
- 1,4-Naphthoquinone (substrate inhibition at concentrations above 0.025 mM); Pseudomonas aeruginosa [Flores 2018]
- 1-(2-thenoyl)-3,3,3-trifluoracetone (1 mM, 89% inhibition); Microcystis aeruginosa [Viljoen 1985]
- 2'-AMP; Spinacia oleracea [Jagendorf 1963]
- 2,4-dinitrophenol (1 mM, 86% inhibition); Microcystis aeruginosa [Viljoen 1985]
- 4-(2-aminoethyl)benzenesulfonylfluoride; Cavia porcellus [Diatchuk 1997]
- 4-(2-aminoethyl)benzenesulfonylfluoride (0.206 mM, 50% inhibition, noncompetitive vs. NADPH, competitive vs. p47-phox in the concentration range of 0.5-2.0 mM); Homo sapiens [Diatchuk 1997]
- 4-(amidino)benzenesulfonylfluoride (1.49 mM, 50% inhibition); Homo sapiens [Diatchuk 1997]
- 8-hydroxyquinoline (0.3 mM, 80% inhibition); Microcystis aeruginosa [Viljoen 1985]
- ATP (0.2 mM, 75% inhibition); Microcystis aeruginosa [Viljoen 1985]
- Cibacron blue F3GA (the 1,4-naphthoquinone activity of CBR4 is potently inhibited, competitive with respect to NADPH); Homo sapiens [Endo 2008]
- Co2+ (0.5 mM); Spinacia oleracea [Jagendorf 1963]
- coenzyme Q0 (substrate inhibition at concentrations above 0.025 mM); Pseudomonas aeruginosa [Flores 2018]
- dicoumarol; Sus scrofa, Synechocystis sp. [Koli 1969, Hervas 2012]
- diphenylene iodonium (inhibition of the NADPH oxidase complex activity reduces the increase of superoxide production induced by palmitic acid); Rattus norvegicus [Lambertucci 2008]
- diphenyleneiodonium chloride (a flavoprotein inhibitor); Homo sapiens [Laurindo 2008]
- EDTA (0.15 mM, 80% inhibition); Microcystis aeruginosa [Viljoen 1985]
- Folic acid derivatives; Sus scrofa [Koli 1969]
- HgCl2 (0.02 mM); Spinacia oleracea [Jagendorf 1963]
- iodoacetate (3 mM); Spinacia oleracea [Jagendorf 1963]
- L-N6-(1-iminoethyl) lysine (no inhibitory activity); Mus musculus [Gharavi 2007]
- NADP+ (NADP+ acts as a competitive inhibitor for NADPH binding at the active site of an enzyme); Synechocystis sp. [Hervas 2012]
- NADP+ (the 1,4-naphthoquinone activity of CBR4 is potently inhibited, competitive with respect to NADPH); Homo sapiens [Endo 2008]
- PCMB (0.1 mM); Spinacia oleracea [Jagendorf 1963]
- Procion red HE3B (the 1,4-naphthoquinone activity of CBR4 is potently inhibited, competitive with respect to NADPH); Homo sapiens [Endo 2008]
- tetramethyl-1,4-benzoquinone (substrate inhibition at concentrations above 0.025 mM); Pseudomonas aeruginosa [Flores 2018]
- Zn2+ (0.5 mM); Spinacia oleracea [Jagendorf 1963]

Ki:
- 0.0003 mM for Procion red HE3B (pH 7.4, 25°C); Homo sapiens [Endo 2008]
- 0.001 mM for Cibacron blue F3GA (pH 7.4, 25°C); Homo sapiens [Endo 2008]
- 0.057 mM for NADP+ (pH 7.4, 25°C); Homo sapiens [Endo 2008]

IC50:
- 0.008-0.01 mM for dicoumarol (with dichlorophenolindophenol, pH 8.0, 25°C, recombinant His-tagged enzyme); Synechocystis sp. [Hervas 2012]

KM:
- stopped-flow and steady-state kinetics, overview; Synechocystis sp. [Hervas 2012]
- wild-type and mutant kinetics and thermodynamics, overview; Pseudomonas putida [Brissos 2014]
- 0.0012 mM for dibromothymoquinone (pH 8.0, 25°C, recombinant His-tagged enzyme); Synechocystis sp. [Hervas 2012]
- 0.0013 mM for 2,5-dimethyl-4-benzoquinone (pH 8.0, 25°C, recombinant His-tagged enzyme); Synechocystis sp. [Hervas 2012]
- 0.0016 mM for 9,10-phenanthrenequinone (pH 7.4, 25°C); Homo sapiens [Endo 2008]
- 0.0019 mM for 1,4-benzoquinone (pH 7.4, 25°C); Homo sapiens [Endo 2008]
- 0.002 mM for 9,10-phenanthrenequinone (wild-type, pH 6.0, 25°C); Rattus norvegicus [Schlegel 1998]
- 0.0028 mM for duroquinone (pH 8.0, 25°C, recombinant His-tagged enzyme); Synechocystis sp. [Hervas 2012]
- 0.003 mM for 1,2-naphthoquinone (pH 7.4, 25°C); Homo sapiens [Endo 2008]
- 0.003 mM for 2-methyl-1,4-naphthoquinone (pH 7.4, 25°C); Homo sapiens [Endo 2008]
- 0.0043 mM for 5-Hydroxy-2-methyl-1,4-naphthoquinone (pH 7.4, 25°C); Homo sapiens [Endo 2008]
- 0.0044 mM for 2,3-dimethoxy-5-methyl-1,4-benzoquinone (pH 7.4, 25°C); Homo sapiens [Endo 2008]
- 0.0045 mM for 5-hydroxy-1,4-naphthoquinone (pH 7.4, 25°C); Homo sapiens [Endo 2008]
- 0.0057 mM for menadione (pH 8.0, 25°C, recombinant His-tagged enzyme); Synechocystis sp. [Hervas 2012]
- 0.006 mM for menadione (pH 7.5, 30°C); Escherichia coli [Hayashi 1996]
- 0.006 mM for NADPH; Spinacia oleracea [Jagendorf 1963]
- 0.0065 mM for 1,4-Naphthoquinone (pH 7.4, 25°C); Homo sapiens [Endo 2008]
- 0.0105 mM for NADPH (pH 7.5, 30°C); Escherichia coli [Hayashi 1996]
- 0.011 mM for menadione; Sus scrofa [Koli 1969]
- 0.0119 mM for coenzyme Q10 (pH 8.0, 25°C, recombinant His-tagged enzyme); Synechocystis sp. [Hervas 2012]
- 0.012 mM for 9,10-phenanthrenequinone (mutant D50E, pH 6.0, 25°C); Rattus norvegicus [Schlegel 1998]
- 0.014 mM for 9,10-phenanthrenequinone (mutant Y55F, pH 6.0, 25°C); Rattus norvegicus [Schlegel 1998]
- 0.019 mM for duroquinone (pH 7.5, 25°C); Bacillus subtilis [Kitzing 2005]
- 0.0237 mM for 2-Hydroxy-1,4-naphthoquinone (pH 8.0, 25°C, recombinant His-tagged enzyme); Synechocystis sp. [Hervas 2012]
- 0.026 mM for 9,10-phenanthrenequinone (mutant Y55S, pH 6.0, 25°C); Rattus norvegicus [Schlegel 1998]
- 0.0315 mM for NADPH (pH 8.0, 25°C, recombinant His-tagged enzyme); Synechocystis sp. [Hervas 2012]
- 0.0345 mM for anthraquinone-2-sulfonate (pH 8.0, 25°C, recombinant His-tagged enzyme); Synechocystis sp. [Hervas 2012]
- 0.036 mM for menadione (pH 7.4, 25°C); Homo sapiens [Endo 2008]
- 0.044 mM for 9,10-phenanthrenequinone (mutant H117A, pH 6.0, 25°C); Rattus norvegicus [Schlegel 1998]
- 0.046 mM for NADPH; Sus scrofa [Koli 1969]
- 0.056 mM for 9,10-phenanthrenequinone (mutant D50N, pH 6.0, 25°C); Rattus norvegicus [Schlegel 1998]
- 0.082 mM for NADPH (pH 6, 25°C); Pseudomonas aeruginosa [Flores 2018]
- 0.17 mM for NADPH (cosubstrate ferricyanide, pH 6, 30°C); Xanthomonas citri [Barcarolo 2020]
- 1.8 mM for 1,4-benzoquinone (25°C, pH 6.5); Kluyveromyces marxianus [Kim 2003]
- 298.2 mM for 2,3-dichloro-5,6-dicyano-1,4-benzoquinone (25°C, pH 6.5); Kluyveromyces marxianus [Kim 2003]
- 647.5 mM for hydroquinone (25°C, pH 6.5); Kluyveromyces marxianus [Kim 2003]
- 728.6 mM for phenyl-1,4-benzoquinone (25°C, pH 6.5); Kluyveromyces marxianus [Kim 2003]

kcat:
- 0.01 s-1 for 9,10-phenanthrenequinone (mutant D50N, pH 6.0, 25°C); Rattus norvegicus [Schlegel 1998]
- 0.02 s-1 for 9,10-phenanthrenequinone (mutant D50E, pH 6.0, 25°C); Rattus norvegicus [Schlegel 1998]
- 0.04 s-1 for 9,10-phenanthrenequinone (mutant H117A, pH 6.0, 25°C); Rattus norvegicus [Schlegel 1998]
- 0.068 s-1 for 2,3-dimethoxy-5-methyl-1,4-benzoquinone (pH 7.4, 25°C); Homo sapiens [Endo 2008]
- 0.19 s-1 for 5-hydroxy-1,4-naphthoquinone (pH 7.4, 25°C); Homo sapiens [Endo 2008]
- 0.195 s-1 for 1,4-Naphthoquinone (pH 7.4, 25°C); Homo sapiens [Endo 2008]
- 0.207 s-1 for 1,4-benzoquinone (pH 7.4, 25°C); Homo sapiens [Endo 2008]
- 0.21 s-1 for 1,2-naphthoquinone (pH 7.4, 25°C); Homo sapiens [Endo 2008]
- 0.212 s-1 for menadione (pH 7.4, 25°C); Homo sapiens [Endo 2008]
- 0.305 s-1 for 9,10-phenanthrenequinone (pH 7.4, 25°C); Homo sapiens [Endo 2008]
- 1.45 s-1 for 9,10-phenanthrenequinone (mutant Y55F, pH 6.0, 25°C); Rattus norvegicus [Schlegel 1998]
- 1.45 s-1 for 9,10-phenanthrenequinone (mutant Y55S, pH 6.0, 25°C); Rattus norvegicus [Schlegel 1998]
- 10.1 s-1 for NADPH (pH 6, 25°C); Pseudomonas aeruginosa [Flores 2018]
- 11 s-1 for 2-Hydroxy-1,4-naphthoquinone (pH 8.0, 25°C, recombinant His-tagged enzyme); Synechocystis sp. [Hervas 2012]
- 15833 s-1 for 1,4-benzoquinone (25°C, pH 6.5); Kluyveromyces marxianus [Kim 2003]
- 1600 s-1 for hydroquinone (25°C, pH 6.5); Kluyveromyces marxianus [Kim 2003]
- 2.67 s-1 for duroquinone (pH 7.5, 25°C); Bacillus subtilis [Kitzing 2005]
- 2.85 s-1 for 9,10-phenanthrenequinone (wild-type, pH 6.0, 25°C); Rattus norvegicus [Schlegel 1998]
- 25 s-1 for duroquinone (pH 8.0, 25°C, recombinant His-tagged enzyme); Synechocystis sp. [Hervas 2012]
- 26 s-1 for menadione (pH 8.0, 25°C, recombinant His-tagged enzyme); Synechocystis sp. [Hervas 2012]
- 3.04 s-1 for menadione (pH 7.5, 25°C); Bacillus subtilis [Kitzing 2005]
- 35 s-1 for dibromothymoquinone (pH 8.0, 25°C, recombinant His-tagged enzyme); Synechocystis sp. [Hervas 2012]
- 36.7 s-1 for 2,5-dimethyl-4-benzoquinone (pH 8.0, 25°C, recombinant His-tagged enzyme); Synechocystis sp. [Hervas 2012]
- 360 s-1 for phenyl-1,4-benzoquinone (25°C, pH 6.5); Kluyveromyces marxianus [Kim 2003]
- 5 s-1 for coenzyme Q10 (pH 8.0, 25°C, recombinant His-tagged enzyme); Synechocystis sp. [Hervas 2012]
- 5.5 s-1 for 2,6-dimethoxy-1,4-benzoquinone (pH 6, 25°C); Pseudomonas aeruginosa [Flores 2018]
- 5.9 s-1 for 1,4-benzoquinone (pH 6, 25°C); Pseudomonas aeruginosa [Flores 2018]
- 520 s-1 for 2,3-dichloro-5,6-dicyano-1,4-benzoquinone (25°C, pH 6.5); Kluyveromyces marxianus [Kim 2003]
- 884 s-1 for NADPH (cosubstrate ferricyanide, pH 6, 30°C); Xanthomonas citri [Barcarolo 2020]
- 9.4 s-1 for anthraquinone-2-sulfonate (pH 8.0, 25°C, recombinant His-tagged enzyme); Synechocystis sp. [Hervas 2012]

References:
[Jagendorf 1963] Jagendorf, A.T. Chloroplast TPNH diaphorase (1963), Methods Enzymol., 6, 430-434.
[Koli 1969] Koli, A.K.; Yearby, C.; Scott, W.; Donaldson, K.O. Purification and properties of three separate menadione reductases from hog liver (1969), J. Biol. Chem., 244, 621-629.
[Pupillo 1982] Pupillo, P.; de Luca, L. Pyridine nucleotide-linked dehydrogenases (quinone dependent) in plasma membrane and endoplasmatic reticulum of plant cells (1982), Dev. Plant Biol., 7, 321-328.
[Batot 1995] Batot, G.; Martel, C.; Capdeville, N.; Wientjes, F.; Morel, F. Characterization of neutrophil NADPH oxidase activity reconstituted in a cell-free assay using specific monoclonal antibodies raised against cytochrome b558 (1995), Eur. J. Biochem., 234, 208-215.
[Diatchuk 1997] Diatchuk, V.; Lotan, O.; Koshkin, V.; Wikstroem, P.; Pick, E. Inhibition of NADPH oxidase activation by 4-(2-aminoethyl)-benzenesulfonyl fluoride and related compounds (1997), J. Biol. Chem., 272, 13292-13301.
[Viljoen 1985] Viljoen, C.C.; Cloete, F.; Scott, W.E. Isolation and characterization of an NAD(P)H dehydrogenase from the cyanobacterium, Microcystis aeruginosa (1985), Biochim. Biophys. Acta, 827, 247-259.
[Kim 2003] Kim, W.H.; Chung, J.H.; Back, J.H.; Choi, J.; Cha, J.H.; Koh, H.Y.; Han, Y.S. Molecular cloning and characterization of an NADPH quinone oxidoreductase from Kluyveromyces marxianus (2003), J. Biochem. Mol. Biol., 36, 442-449.
[Wang 2004] Wang, G.; Maier, R.J. An NADPH quinone reductase of Helicobacter pylori plays an important role in oxidative stress resistance and host colonization (2004), Infect. Immun., 72, 1391-1396.
[Kitzing 2005] Kitzing, K.; Fitzpatrick, T.B.; Wilken, C.; Sawa, J.; Bourenkov, G.P.; Macheroux, P.; Clausen, T. The 1.3 A crystal structure of the flavoprotein YqjM reveals a novel class of Old Yellow Enzymes (2005), J. Biol. Chem., 280, 27904-27913.
[Gharavi 2007] Gharavi, N.; El-Kadi, A.O. Role of nitric oxide in downregulation of cytochrome P450 1a1 and NADPH: Quinone oxidoreductase 1 by tumor necrosis factor-alpha and lipopolysaccharide (2007), J. Pharm. Sci., 96, 2795-2807.
[Hong 2008] Hong, Y.; Wang, G.; Maier, R.J. The NADPH quinone reductase MdaB confers oxidative stress resistance to Helicobacter hepaticus (2008), Microb. Pathog., 44, 169-174.
[Huang 2008] Huang, S.K.; Chiu, A.W.; Pu, Y.S.; Huang, Y.K.; Chung, C.J.; Tsai, H.J.; Yang, M.H.; Chen, C.J.; Hsueh, Y.M. Arsenic methylation capability, heme oxygenase-1 and NADPH quinone oxidoreductase-1 genetic polymorphisms and the stage and grade of urothelial carcinomas (2008), Urol. Int., 80, 405-412.
[Wagner 2008] Wagner, A.E.; Hug, H.; Goessl, R.; Riss, G.; Mussler, B.; Elste, V.; Rimbach, G.; Barella, L. The natural compound ascorbigen modulates NADPH-quinone oxidoreductase (NQO1) mRNA and enzyme activity levels in cultured liver cells and in laboratory rats (2008), Ann. Nutr. Metab., 53, 122-128.
[Endo 2008] Endo, S.; Matsunaga, T.; Kitade, Y.; Ohno, S.; Tajima, K.; El-Kabbani, O.; Hara, A. Human carbonyl reductase 4 is a mitochondrial NADPH-dependent quinone reductase (2008), Biochem. Biophys. Res. Commun., 377, 1326-1330.
[Lambertucci 2008] Lambertucci, R.H.; Hirabara, S.M.; Silveira, L.d.o.s..R.; Levada-Pires, A.C.; Curi, R.; Pithon-Curi, T.C. Palmitate increases superoxide production through mitochondrial electron transport chain and NADPH oxidase activity in skeletal muscle cells (2008), J. Cell. Physiol., 216, 796-804.
[Laurindo 2008] Laurindo, F.R.; Fernandes, D.C.; Santos, C.X. Assessment of superoxide production and NADPH oxidase activity by HPLC analysis of dihydroethidium oxidation products (2008), Methods Enzymol., 441, 237-260.
[Zai 2009] Zai, C.C.; Tiwari, A.K.; Basile, V.; de Luca, V.; Mueller, D.J.; Voineskos, A.N.; Remington, G.; Meltzer, H.Y.; Lieberman, J.A.; Potkin, S.G.; Kennedy, J.L. Oxidative stress in tardive dyskinesia: Genetic association study and meta-analysis of NADPH quinine oxidoreductase 1 (NQO1) and superoxide dismutase 2 (SOD2, MnSOD) genes (2009), Prog. Neuropsychopharmacol. Biol. Psychiatry, 34, 50-56.
[Schlegel 1998] Schlegel, B.P.; Ratnam, K.; Penning, T.M. Retention of NADPH-linked quinone reductase activity in an aldo-keto reductase following mutation of the catalytic tyrosine (1998), Biochemistry, 37, 11003-11011.
[Hayashi 1996] Hayashi, M.; Ohzeki, H.; Shimada, H.; Unemoto, T. NADPH-specific quinone reductase is induced by 2-methylene-4-butyrolactone in Escherichia coli (1996), Biochim. Biophys. Acta, 1273, 165-170.
[Crosas 2011] Crosas, E.; Porte, S.; Moeini, A.; Farres, J.; Biosca, J.A.; Pares, X.; Fernandez, M.R. Novel alkenal/one reductase activity of yeast NADPH:quinone reductase Zta1p. Prospect of the functional role for the zeta-crystallin family (2011), Chem. Biol. Interact., 191, 32-37.
[Hervas 2012] Hervas, M.; Lopez-Maury, L.; Leon, P.; Sanchez-Riego, A.M.; Florencio, F.J.; Navarro, J.A. ArsH from the cyanobacterium Synechocystis sp. PCC 6803 is an efficient NADPH-dependent quinone reductase (2012), Biochemistry, 51, 1178-1187.
[Brissos 2014] Brissos, V.; Goncalves, N.; Melo, E.; Martins, L. Improving kinetic or thermodynamic stability of an azoreductase by directed evolution (2014), PLoS ONE, 9, e87209 .
[Flores 2018] Flores, E.; Gadda, G. Kinetic characterization of PA1225 from Pseudomonas aeruginosa PAO1 reveals a new NADPH quinone reductase (2018), Biochemistry, 57, 3050-3058 .
[Barcarolo 2020] Barcarolo, M.; Garavaglia, B.; Gottig, N.; Ceccarelli, E.; Catalano-Dupuy, D.; Ottado, J. A novel Xanthomonas citri subsp. citri NADPH quinone reductase involved in salt stress response and virulence (2020), Biochim. Biophys. Acta, 1864, 129514 .